PINK1 (PTEN induced putative kinase 1)
Signalling relations curated in SPIKE. Organism: Homo sapiens.

Upstream: PRKN activates (+) PINK1 by physical interaction [Deas 2009, PMID 20049715]
Upstream: Damaged mitochondria activates (+) PINK1. depolarization stabilizes the otherwise unstable, rapily degraded protein [Narendra 2010, PMID 20126261]
Upstream: FOXO3 activates (+) PINK1 by translational regulation [Mei 2009, PMID 19276113]
Downstream: PINK1 activates (+) TRAP1 by phosphorylation [Pridgeon 2007, PMID 17579517]
Downstream: PINK1 inhibits (-) CRMP1 by phosphorylation [Sandebring 2009, PMID 19492085]
Downstream: PINK1 activates (+) the Damaged mitochondria-PRKN interaction, acting on Damaged mitochondria [Narendra 2010, PMID 20126261] [Vives-Bauza 2010, PMID 19966284]
Downstream: PINK1 activates (+) BECN1 by physical interaction [Michiorri 2010, PMID 20057503]
Interacts with: MAP1LC3B [PMID 20153330]; PRKN (IP) [PMID 20418918]; LC3-PE (IP) [PMID 20153330]; TOMM20 [PMID 20153330]; Damaged mitochondria [PMID 20126261, 20153330]